MNXR148807: UDP-N-acetyl-D-glucosamine:O-glycosyl-glycoprotein (N-acetyl-D-glucosamine to N-acetyl-D-galactosamine of beta-D-galactosyl-1,3-N-acetyl-D-galactosaminyl-R) beta-1,6-N-acetyl-D-glucosaminyltransferase

Reaction: UDP + a beta-D-galactosyl-(1->3)-[N-acetyl-beta-D-glucosaminyl-(1->6)]-N-acetyl-alpha-D-galactosaminyl derivative = UDP-N-acetyl-alpha-D-glucosamine + a beta-D-galactosyl-(1->3)-N-acetyl-alpha-D-galactosaminyl derivative
Not balanced or not checked.
Compounds:
- UDP (MNXM1102128; chebi:58223), C9H11N2O12P2, charge -3, SMILES O=C1C=CN([C@@H]2O[C@H](COP(=O)([O-])OP(=O)([O-])[O-])[C@@H](O)[C@H]2O)C(=O)N1
- a beta-D-galactosyl-(1->3)-[N-acetyl-beta-D-glucosaminyl-(1->6)]-N-acetyl-alpha-D-galactosaminyl derivative (MNXM739581; chebi:139604), C22H37N2O16*, charge 0, SMILES [*]O[C@H]1O[C@H](CO[C@@H]2O[C@H](CO)[C@@H](O)[C@H](O)[C@H]2NC(C)=O)[C@H](O)[C@H](O[C@@H]2O[C@H](CO)[C@H](O)[C@H](O)[C@H]2O)[C@H]1NC(C)=O
- UDP-N-acetyl-alpha-D-glucosamine (MNXM1104529; chebi:57705), C17H25N3O17P2, charge -2, SMILES CC(=O)N[C@H]1[C@@H](OP(=O)([O-])OP(=O)([O-])OC[C@H]2O[C@@H](N3C=CC(=O)NC3=O)[C@H](O)[C@@H]2O)O[C@H](CO)[C@@H](O)[C@@H]1O
- a beta-D-galactosyl-(1->3)-N-acetyl-alpha-D-galactosaminyl derivative (MNXM730668; chebi:133470), C14H24NO11*, charge 0, SMILES [*]O[C@H]1O[C@H](CO)[C@H](O)[C@H](O[C@@H]2O[C@H](CO)[C@H](O)[C@H](O)[C@H]2O)[C@H]1NC(C)=O
EC numbers: 2.4.1.102 (beta-1,3-galactosyl-O-glycosyl-glycoprotein beta-1,6-N-acetylglucosaminyltransferase)

The same reaction in each source database:
- KEGG R04575 (UDP-N-acetyl-D-glucosamine:O-glycosyl-glycoprotein (N-acetyl-D-glucosamine to N-acetyl-D-galactosamine of beta-D-galactosyl-1,3-N-acetyl-D-galactosaminyl-R) beta-1,6-N-acetyl-D-glucosaminyltransferase): UDP-N-acetyl-alpha-D-glucosamine + beta-D-Galactosyl-1,3-N-acetyl-alpha-D-galactosaminyl-R <=> UDP + beta-D-Galactosyl-1,3-(N-acetyl-beta-D-glucosaminyl-1,6)-N-acetyl-D-galactosaminyl-R
- Rhea 18705: a beta-D-galactosyl-(1->3)-N-acetyl-alpha-D-galactosaminyl derivative + UDP-N-acetyl-alpha-D-glucosamine = a beta-D-galactosyl-(1->3)-[N-acetyl-beta-D-glucosaminyl-(1->6)]-N-acetyl-alpha-D-galactosaminyl derivative + UDP + H(+)
